Organism: Albidiferax ferrireducens (strain ATCC BAA-621 / DSM 15236 / T118) (Rhodoferax ferrireducens)

Member: D-(-)-3-hydroxybutyrate oligomer hydrolase, gene Rfer_3022, UniProt Q21U20, EC 3.1.1.22
  (3R)-hydroxybutanoate dimer + H2O = 2 (R)-3-hydroxybutanoate + H(+) [RHEA:10172]
  Location: Secreted
  Evidence for the pathway: by sequence model

Pathway: butanoate metabolism (lipid metabolism) in Albidiferax ferrireducens (strain ATCC BAA-621 / DSM 15236 / T118) (Rhodoferax ferrireducens).
